A drug

Properties:
* Formula: C16H18N4O2
* Exact mass: 298.1430
* Mol weight: 298.34

Efficacy:
* Antiparkinsonian, Dopamine receptor agonist

Targets:
* DRD2
* DRD3

Pathways of the targets:
* Neuroactive ligand-receptor interaction (hsa04080)
* Dopaminergic synapse (hsa04728)

Class:
* Neuropsychiatric agent
* DG01472  Dopamine agonist

Name of this drug: Piribedil (INN)
KEGG drug D07305
Also called: Trivastal (TN)

Classification:
* Anatomical Therapeutic Chemical (ATC) classification > N NERVOUS SYSTEM > N04 ANTI-PARKINSON DRUGS > N04B DOPAMINERGIC AGENTS > N04BC Dopamine agonists > N04BC08 Piribedil
* Drug groups > Neuropsychiatric agent > DG01472  Dopamine agonist
* Target-based classification of drugs > G Protein-coupled receptors > Rhodopsin family > Dopamine > DRD2
* Target-based classification of drugs > G Protein-coupled receptors > Rhodopsin family > Dopamine > DRD3

Comment:
* ATC code: N04BC08

Cross-references:
* CAS: 3605-01-4
* PubChem: 51091642
* LigandBox: D07305
* J-GLOBAL: J8.178G
